Regulon: CodY regulon
Organism: Streptococcus uberis 0140J
Source: RegPrecise 3
Regulator type: Transcription factor
Regulation mode: repressor (activator)
Size: 31 genes in 17 operons
Method: comparative genomics reconstruction; positions are relative to the first gene's start codon
Biological process: Amino acid metabolism
Effector: Guanosine triphosphate; Branched-chain amino acids
Regulator family: CodY
Regulator locus tag: SUB1528
Regulog: CodY - Streptococcaceae

Regulated operons:
- livK-livH-livM-livG-livF. Site: AATTTTCTGATAATT at -66 (score 5.6). Genes: livK (SUB0432): Branched-chain amino acids ABC transporter, substrate-binding protein (TC 3.A.1.4.1); livH (SUB0433): Branched-chain amino acids ABC transporter, permease protein 1 (TC 3.A.1.4.1); livM (SUB0434): Branched-chain amino acids ABC transporter, permease protein 2 (TC 3.A.1.4.1); livG (SUB0435): Branched-chain amino acids ABC transporter, ATP-binding protein 1 (TC 3.A.1.4.1); livF (SUB0436): Branched-chain amino acids ABC transporter, ATP-binding protein 2 (TC 3.A.1.4.1).
- ilvE. Site: AATATTCCGAATATT at -88 (score 4.8). Genes: ilvE (SUB1010): Branched-chain amino acid aminotransferase (EC 2.6.1.42).
- serC-yesJ-serA. Site: AAAATTCTGAAAATT at -53 (score 5.3). Genes: serC (SUB0445): Phosphoserine aminotransferase (EC 2.6.1.52); yesJ (SUB0446): Acetyltransferase (EC 2.3.1.-), GNAT family; serA (SUB0447): D-3-phosphoglycerate dehydrogenase (EC 1.1.1.95).
- gapN. Site: AATTTTCAGACAATT at -87 (score 5.4). Genes: gapN (SUB1220): Non-phosphorylating glyceraldehyde-3-phosphate dehydrogenase (NADP) (EC 1.2.1.9).
- oppA1-oppB1-oppC1-oppD1-oppF1. Site: AATTTTCAGATAAAT at -88 (score 5.2). Genes: oppA1 (SUB1625): Oligopeptide ABC transporter, substrate-binding protein (TC 3.A.1.5.1); oppB1 (SUB1624): Oligopeptide ABC transporter, permease protein 1 (TC 3.A.1.5.1); oppC1 (SUB1623): Oligopeptide ABC transporter, permease protein 2 (TC 3.A.1.5.1); oppD1 (SUB1622): Oligopeptide ABC transporter, ATP-binding protein 1 (TC 3.A.1.5.1); oppF1 (SUB1621): Oligopeptide ABC transporter, ATP-binding protein 2 (TC 3.A.1.5.1).
- gdhA. Site: AATATTCTGAAAATT at -60 (score 5.6). Genes: gdhA (SUB0762): NADP-specific glutamate dehydrogenase (EC 1.4.1.4).
- codY-pncA. Site: AATTTTCTGATAATT at -82 (score 5.6). Genes: codY (SUB1528): Nutrient limitation global transcriptional regulator CodY, CodY family; pncA (SUB1527): Nicotinamidase (EC 3.5.1.19).
- braB. Site: AATTGTTAGAAAATT at -43 (score 5.1). Genes: braB (SUB0370): Branched-chain amino acid transport system carrier protein.
- glnR-glnA. Site: AATATTCAGAAAATA at -103 (score 5.1). Genes: glnR (SUB1627): Nitrogen metabolism transcriptional regulator GlnR, MerR family; glnA (SUB1626): Glutamine synthetase type I (EC 6.3.1.2).
- pepF. Site: CTTTTTCTGAAAATT at -154 (score 4.8). Genes: pepF (SUB0601): Oligoendopeptidase F.
- ppc. Site: AATTTTCAGAAAAAG at -55 (score 4.8). Genes: ppc (SUB0602): Phosphoenolpyruvate carboxylase (EC 4.1.1.31).
- dtpT. Site: AATTATCAGATATTT at -92 (score 5). Genes: dtpT (SUB0889): Di- and tripeptide permease DtpT.
- thrA. Site: AATATTCATAAAATT at -26 (score 5). Genes: thrA (SUB0316): Aspartokinase (EC 2.7.2.4).
- rpoB-rpoC. Site: AAGATTCTAAAAATT at -90 (score 4.6). Genes: rpoB (SUB0115): DNA-directed RNA polymerase beta subunit (EC 2.7.7.6); rpoC (SUB0116): DNA-directed RNA polymerase beta' subunit (EC 2.7.7.6).
- aapA. Site: AATATTCTGAAAAAA at -54 (score 4.8). Genes: aapA (SUB1411): Amino acid permease.
- asnA. Site: AATATACTGAAAAAT at -123 (score 4.6). Genes: asnA (SUB1323): Aspartate--ammonia ligase (EC 6.3.1.1).
- asd-dapA. Site: AATTTTTAGAAAATT at -54 (score 5.5). Genes: asd (SUB0939): Aspartate-semialdehyde dehydrogenase (EC 1.2.1.11); dapA (SUB0938): Dihydrodipicolinate synthase (EC 4.2.1.52).
